Biosynthesis of menaquinone/ based on similarity

Organism: Bacillus subtilis 168
Source: SubtiWiki functional category

Genes and their functions:
- ytxM (BSU_30810): ubiquinone and menaquinone biosynthesis
   EC: 4.2.99.20
   reaction: 5-enolpyruvoyl-6-hydroxy-2-succinyl-cyclohex-3-ene-1-carboxylate => (1R,6R)-6-hydroxy-2-succinyl-cyclohexa-2,4-diene-1-carboxylate + pyruvate (according to UniProt)

Parent categories: Metabolism > Additional metabolic pathways > Biosynthesis of cofactors
